Drug group: Elamipretide
KEGG drug group DG03046

[Members]
D10925  Elamipretide (USAN/INN)
D11542  Elamipretide hydrochloride (USAN)
